MetaCyc pathway class: NAD Biosynthesis

ModelSEED biochemistry holds 26 reactions in this class.

Broader classes: NAD Metabolism; Cofactor, Prosthetic Group, Electron Carrier, and Vitamin Biosynthesis

Pathways whose reactions all fall in this class (11):
- L-tryptophan degradation to 2-amino-3-carboxymuconate semialdehyde (7 reactions)
- NAD biosynthesis from 2-amino-3-carboxymuconate semialdehyde (4 reactions)
- NAD biosynthesis III (from nicotinamide) (2 reactions)
- NAD de novo biosynthesis I (from aspartate) (6 reactions)
- NAD de novo biosynthesis II (from tryptophan) (11 reactions)
- NAD salvage pathway I (PNC VI cycle) (7 reactions)
- NAD salvage pathway II (PNC IV cycle) (4 reactions)
- NAD salvage pathway III (to nicotinamide riboside) (3 reactions)
- NAD salvage pathway IV (from nicotinamide riboside) (2 reactions)
- NAD salvage pathway V (PNC V cycle) (6 reactions)
- superpathway of NAD biosynthesis in eukaryotes (17 reactions)